Metabolic pathway for purine nucleotide synthesis
ATP Requirement for Acidic Resistance in Escherichia coli . Yirong Sun, et al. J Bacteriol. 2011 Jun;193(12):3072-3077. PMC3133219, F1

Text mining of the figure suggests these Homo sapiens genes: NT5C2, PURA, WDTC1, EMP2, MFAP1, ADK, PURB, PFAS, BRAP
